ligand
Organism: Homo sapiens
Source: Ramilowski2015, functional category of intercellular communication

Members (460):
1. 2, ADCYAP1, ADIPOQ, ADM, ADM2, AFDN, AGRP, AGT, AMELX, AMELY, AMH, ANGPT1, ANGPT2, ANGPT4, ANGPTL1, ANGPTL3, ANOS1, ANXA1, APLN, APOB, APOD, APOE, AREG, ARTN, AVP, AZGP1, BDNF, BMP10, BMP15, BMP2, BMP3, BMP4, BMP5, BMP6, BMP7, BTC, C1QTNF1, C1QTNF5, C4B, CALCA, CALCB, CALR, CCK, CCL1, CCL11, CCL13, CCL14, CCL15, CCL16, CCL17
2. CCL18, CCL19, CCL2, CCL20, CCL21, CCL22, CCL23, CCL24, CCL25, CCL26, CCL27, CCL28, CCL3, CCL3L1, CCL4, CCL5, CCL7, CCL8, CCN1, CCN2, CCN3, CD34, CD40LG, CD5L, CD70, CGA, CGB8, CGN, CHAD, CLCF1, CNTN2, CNTN4, CORT, CP, CRH, CSF1, CSF2, CSF3, CSH1, CSH2, CSHL1, CTF1, CX3CL1, CXCL1, CXCL10, CXCL11, CXCL12, CXCL13, CXCL2, CXCL3
3. CXCL5, CXCL6, CXCL8, CXCL9, DCN, DEFB1, DEFB103B, DEFB4A, DHH, DKK1, DKK2, DLK1, DLK2, DLL1, DLL4, EBI3, EDA, EDIL3, EDN1, EDN2, EDN3, EFEMP1, EFEMP2, EFNA1, EFNA2, EFNA3, EFNA4, EFNA5, EFNB1, EFNB2, EFNB3, EGF, EPGN, EPO, EREG, FASLG, FBLN1, FBLN2, FCN2, FGF1, FGF10, FGF13, FGF16, FGF17, FGF18, FGF19, FGF2, FGF20, FGF21, FGF22
4. FGF23, FGF3, FGF4, FGF5, FGF6, FGF7, FGF8, FGF9, FGL1, FLT3LG, FSHB, GAL, GALP, GAS6, GAST, GCG, GDF11, GDF2, GDF5, GDF6, GDF7, GDF9, GDNF, GH1, GH2, GHRH, GHRL, GIP, GNRH1, GNRH2, GPHA2, GPI, GRP, GUCA2A, GUCA2B, HBEGF, HCRT, HGF, HLA-A, HLA-B, HLA-C, HLA-E, HLA-G, HP, IAPP, ICAM1, ICAM2, ICAM3, ICAM4, ICAM5
5. IFNA10, IFNA13, IFNA14, IFNA16, IFNA17, IFNA2, IFNA21, IFNA4, IFNA5, IFNA6, IFNA7, IFNA8, IFNB1, IFNG, IFNL1, IFNL2, IFNL3, IFNW1, IGF1, IGF2, IGFL1, IGFL2, IGFL3, IHH, IL10, IL11, IL12A, IL12B, IL13, IL15, IL16, IL17A, IL17B, IL17F, IL18, IL19, IL1A, IL1B, IL1F10, IL1RN, IL2, IL20, IL21, IL22, IL23A, IL24, IL25, IL27, IL3, IL31
6. IL34, IL4, IL5, IL6, IL7, IL9, INHA, INHBA, INHBB, INHBC, INS, INSL3, INSL5, JAG1, JAG2, KISS1, KITLG, KNG1, L1CAM, LACRT, LAMA1, LAMA2, LAMA3, LAMA5, LAMB1, LAMB2, LAMC2, LEFTY2, LEP, LGALS3BP, LHB, LIF, LPA, LTA, LTB, LTBP3, MDK, MEPE, MFAP2, MFGE8, MIA, MLN, MST1, MSTN, MYOC, NDP, NGF, NID1, NID2, NLGN1
7. NLGN2, NLGN3, NMB, NMS, NMU, NODAL, NPB, NPFF, NPNT, NPPA, NPPB, NPPC, NPS, NPVF, NPW, NPY, NRG1, NRG2, NRG3, NRG4, NRTN, NTF3, NTF4, NTN1, NTN3, NTN4, NTNG2, NTS, NXPH1, NXPH2, NXPH3, OBP2A, OLFM2, ORM1, OSM, OSTN, OXT, PCSK9, PDGFA, PDGFB, PDGFC, PDGFD, PDYN, PENK, PF4, PGF, PIP, PLG, PMCH, PNOC
8. PODXL2, POMC, PPBP, PPY, PRL, PRLH, PRND, PROK1, PROK2, PSPN, PTH, PTH2, PTHLH, PTN, PYY, QRFP, RAET1E, RARRES2, RBP3, RELN, RGMA, RLN1, RLN2, RLN3, RPH3A, RSPO1, RSPO2, RSPO3, RSPO4, S100A8, S100A9, SAA1, SCGB1A1, SCGB3A1, SCGB3A2, SCT, SEMA3A, SEMA3B, SEMA3C, SEMA3D, SEMA3E, SEMA3F, SEMA3G, SEMA4B, SEMA5A, SEMA6D, SEMA7A, SFTPA1, SHH, SLIT1
9. SLIT2, SLIT3, SOST, SPP1, SST, TAC1, TAC3, TAC4, TF, TG, TGFA, TGFB1, TGFB2, TGFB3, THBS1, THBS2, THPO, TNC, TNF, TNFSF10, TNFSF11, TNFSF12, TNFSF13, TNFSF13B, TNFSF14, TNFSF15, TNFSF18, TNFSF4, TNFSF8, TNFSF9, TRH, TSHB, TSLP, UCN, UCN2, UCN3, ULBP2, UTS2, UTS2B, VCAM1, VCAN, VEGFA, VEGFB, VEGFC, VEGFD, VIP, VTN, VWF, WNT1, WNT11
10. WNT2, WNT3, WNT3A, WNT4, WNT5A, WNT7A, WNT7B, XCL1, XCL2, ZP3